POTED (Homo sapiens): relations recorded in Comparative Toxicogenomics Database

POTED is affected by MeIQx [PMID 20816883]; PhIP [PMID 20816883]; benzo[a]pyrene [PMID 27901495]; bis(2-ethylhexyl) phthalate [PMID 31163220]; butanal [PMID 26079696]; copper(II) sulfate [PMID 19549813]; paracetamol [PMID 26690555]; pirinixic acid [PMID 17070643]; propanal [PMID 26079696]; valproic acid [PMID 29154799].